Fstl3 (MGI:MGI:1890391)
GO-CAM causal activity model. Organism: Mus musculus.

Annotated activities:
- Fstl3 has activin binding [direct assay: PMID 11010968]
- Fstl3 acts causally upstream of or within negative regulation of BMP signaling pathway [direct assay: PMID 11010968]
Other statements:
- Fstl3 (located in extracellular region) [direct assay: PMID 11739004]